CDP-diacylglycerol biosynthesis in Aquifex aeolicus (strain VF5)

Class: Phospholipid metabolism

Sub-pathway: CDP-diacylglycerol from sn-glycerol 3-phosphate
Step 3 of 3: Phosphatidate cytidylyltransferase, gene cdsA (aq_1249), UniProt O67292, EC 2.7.7.41
  a 1,2-diacyl-sn-glycero-3-phosphate + CTP + H(+) => a CDP-1,2-diacyl-sn-glycerol + diphosphate [RHEA:16229]
  Location: Cell membrane; Multi-pass membrane protein
  Evidence for the pathway: by similarity
